Category: Several tissues
Organism: Homo sapiens
Source: UniProt tissue, tissue

Members (19):
ABCG1, BAZ2B, BTC, CREB3L1, CYSLTR1, DERL3, DNAAF4, DNAH6, DNMT3L, IL25, IRGM, NPFFR2, PDE1A, RNF122, ST3GAL1, TBCEL, TCF12, ZBTB34, ZFP37